TWIST1 (twist family bHLH transcription factor 1)
Homo sapiens, CollecTRI

Content: signed transcription factor to target gene interactions collected from curated and text-mined resources

Activated targets (38):
- FN1 (fibronectin 1): SIGNOR, TRRUST; PMID 20646316
- NR2F1 (nuclear receptor subfamily 2 group F member 1): SIGNOR, TRRUST; PMID 19051271
- POSTN (periostin): ExTRI, GEREDB, NTNU curated; PMID 12210745, 18353304, 20804746
- MEF2C (myocyte enhancer factor 2C): ExTRI, NTNU curated; PMID 9450935
- DKK1 (dickkopf Wnt signaling pathway inhibitor 1): ExTRI, NTNU curated, TRRUST; PMID 18453541, 23028063
- TNF (tumor necrosis factor): CytReg, ExTRI, NTNU curated; PMID 16831897, 20007935
- CD44 (CD44 molecule (IN blood group)): SIGNOR, TRRUST; PMID 17487558
- FGF10 (fibroblast growth factor 10): NTNU curated; PMID 22972545
- HGF (hepatocyte growth factor): SIGNOR; PMID 20646316
- CDH11 (cadherin 11): GEREDB; PMID 18353304
- BGLAP (bone gamma-carboxyglutamate protein): ExTRI, NTNU curated; PMID 11342579
- ICAM1 (intercellular adhesion molecule 1): SIGNOR, TRRUST; PMID 17487558
- ATM (ATM serine/threonine kinase): SIGNOR, TRRUST; PMID 19051271
- GDF15 (growth differentiation factor 15): SIGNOR, TRRUST; PMID 19051271
- EPHA4 (EPH receptor A4): GEREDB; PMID 19201948
- BMI1 (BMI1 proto-oncogene, polycomb ring finger): ExTRI, NTNU curated, TRRUST; PMID 21876555
- MMP2 (matrix metallopeptidase 2): GEREDB, SIGNOR, TRRUST; PMID 18353304, 20646316
- AKR1C2 (aldo-keto reductase family 1 member C2): SIGNOR, TRRUST; PMID 19051271
- FOXM1 (forkhead box M1): ExTRI, NTNU curated; PMID 24204899
- DNM3 (dynamin 3): TRRUST; PMID 18033314
- FGFR2 (fibroblast growth factor receptor 2): ExTRI, GEREDB, NTNU curated; PMID 15829502, 20564211, 22972545
- YBX1 (Y-box binding protein 1): ExTRI, NTNU curated, TRRUST; PMID 18504427, 19318582, 21876555
- CTPS1 (CTP synthase 1): SIGNOR, TRRUST; PMID 19051271
- SNAI2 (snail family transcriptional repressor 2): SIGNOR; PMID 20646316
- MAPK1 (mitogen-activated protein kinase 1): TRRUST; PMID 23222305
- AKT2 (AKT serine/threonine kinase 2): ExTRI, NTNU curated, TRRUST; PMID 17332325, 18353781, 21876555, 22982861
- TBX20 (T-box transcription factor 20): GEREDB, NTNU curated; PMID 18353304, 20804746
- MAPK3 (mitogen-activated protein kinase 3): TRRUST; PMID 23222305
- HOXA9 (homeobox A9): ExTRI, NTNU curated; PMID 23982216
- ALX3 (ALX homeobox 3): ExTRI, NTNU curated; PMID 23181698
- FOS (Fos proto-oncogene, AP-1 transcription factor subunit): SIGNOR, TRRUST; PMID 19051271
- ITGB1 (integrin subunit beta 1): SIGNOR, TRRUST; PMID 17487558
- FAP (fibroblast activation protein alpha): SIGNOR; PMID 20646316
- VEGFA (vascular endothelial growth factor A): GEREDB; PMID 19272800
- CXCL12 (C-X-C motif chemokine ligand 12): CytReg; PMID 26718114
- DSPP (dentin sialophosphoprotein): ExTRI, NTNU curated; PMID 21677079
- CXCL8 (C-X-C motif chemokine ligand 8): CytReg; PMID 22891766, 28283022
- CLU (clusterin): ExTRI, NTNU curated; PMID 22896337, 24491388

Repressed targets (29):
- ACAN (aggrecan): GEREDB; PMID 16293629
- CDH1 (cadherin 1): DoRothEA-A, ExTRI, GEREDB, NTNU curated, SIGNOR, TRRUST; PMID 15311212, 17487558, 18062917, 19272800, 19581928, 20053763, 20182623, 20714342, 20818389, 21796367, 21876555, 22899291 and 4 more
- CDH5 (cadherin 5): ExTRI, NTNU curated; PMID 19046938
- CDKN1A (cyclin dependent kinase inhibitor 1A): ExTRI, NTNU curated; PMID 11585922, 15555546, 15856770, 18504427
- CDKN2A (cyclin dependent kinase inhibitor 2A): ExTRI, GEREDB, NTNU curated; PMID 20818389, 22290439
- CLDN4 (claudin 4): ExTRI, NTNU curated; PMID 22668877
- COL2A1 (collagen type II alpha 1 chain): GEREDB; PMID 16293629
- ERBB3 (erb-b2 receptor tyrosine kinase 3): TRRUST; PMID 19051271
- ESR1 (estrogen receptor 1): ExTRI, NTNU curated, TRRUST; PMID 22056872, 22457607
- F2R (coagulation factor II thrombin receptor): SIGNOR, TRRUST; PMID 19051271
- FGF8 (fibroblast growth factor 8): ExTRI, NTNU curated; PMID 14713331
- IL6 (interleukin 6): CytReg; PMID 20007935
- IL6R (interleukin 6 receptor): ExTRI, NTNU curated; PMID 23935104
- ILK (integrin linked kinase): SIGNOR, TRRUST; PMID 19051271
- MYB (MYB proto-oncogene, transcription factor): SIGNOR, TRRUST; PMID 19051271
- NF1 (neurofibromin 1): SIGNOR, TRRUST; PMID 19051271
- PFDN4 (prefoldin subunit 4): SIGNOR, TRRUST; PMID 19051271
- PHOX2B (paired like homeobox 2B): ExTRI, NTNU curated; PMID 23555309
- PPARGC1A (PPARG coactivator 1 alpha): ExTRI, NTNU curated; PMID 19345188
- RAP1A (RAP1A, member of RAS oncogene family): SIGNOR, TRRUST; PMID 19051271
- RBL2 (RB transcriptional corepressor like 2): SIGNOR, TRRUST; PMID 19051271
- RELA (RELA proto-oncogene, NF-kB subunit): GEREDB; PMID 12553906
- RUNX2 (RUNX family transcription factor 2): GEREDB, NTNU curated, SIGNOR, TRRUST; PMID 12270142, 15030764, 21503964, 21931630
- SHH (sonic hedgehog signaling molecule): ExTRI, GEREDB, NTNU curated; PMID 20826535
- SNAI1 (snail family transcriptional repressor 1): NTNU curated; PMID 23424071
- SRPX (sushi repeat containing protein X-linked): SIGNOR, TRRUST; PMID 19051271
- TCF3 (transcription factor 3): Pavlidis2021; PMID 20952688
- TIMP1 (TIMP metallopeptidase inhibitor 1): GEREDB, TRRUST; PMID 19513566
- TP53 (tumor protein p53): ExTRI, NTNU curated; PMID 23291986

Targets with no sign in the literature, counted as activated by default (12):
- CCN5 (cellular communication network factor 5): ExTRI; PMID 22020939
- CDH17 (cadherin 17): ExTRI; PMID 19957372
- BCL2 (BCL2 apoptosis regulator): TRRUST; PMID 23095743
- hsa-miR-205-5p: ExTRI; PMID 20473948
- COL1A2 (collagen type I alpha 2 chain): ExTRI, NTNU curated; PMID 11169739
- CCL2 (C-C motif chemokine ligand 2): CytReg; PMID 20007935
- MMP1 (matrix metallopeptidase 1): TRRUST; PMID 23222305
- CDH2 (cadherin 2): TRRUST; PMID 21796367
- KLF17 (KLF transcription factor 17): TRRUST; PMID 24220291
- GLI1 (GLI family zinc finger 1): DoRothEA-A; PMID 11948912
- ZEB1 (zinc finger E-box binding homeobox 1): ExTRI, NTNU curated; PMID 21317430
- AR (androgen receptor): ExTRI, GEREDB, NTNU curated; PMID 19802001
